Tetrachlorodibenzodioxin
Anguilla rostrata, Comparative Toxicogenomics Database, MeSH D013749

Tetrachlorodibenzodioxin results in increased activity of protein:
- CYP1A (PMID 15926861)
